Regulon: Cobalamin regulon
Species: Shewanella putrefaciens CN-32
Database: RegPrecise 3
Biological process: Cobalamin biosynthesis
Effector: Adenosylcobalamin
Regulator family: RF00174
Regulog: Cobalamin - Shewanellaceae
Regulator type: RNA regulatory element
Size: 8 genes in 2 operons
Method: comparative genomics reconstruction; positions are relative to the first gene's start codon

Regulated operons:
Operon btuD-btuC-cobT-cobS-cobU-cbiP-btuR
  Element: CCATAACGTCGCAGA... at -355 (score 59.9)
  btuD (Sputcn32_2963): Vitamin B12 ABC transporter, ATPase component BtuD
  btuC (Sputcn32_2962): Vitamin B12 ABC transporter, permease component BtuC
  cobT (Sputcn32_2961): Nicotinate-nucleotide--dimethylbenzimidazole phosphoribosyltransferase (EC 2.4.2.21)
  cobS (Sputcn32_2960): Cobalamin synthase
  cobU (Sputcn32_2959): Adenosylcobinamide-phosphate guanylyltransferase (EC 2.7.7.62)
  cbiP (Sputcn32_2958): Cobyric acid synthase
  btuR (Sputcn32_2957): Cob(I)alamin adenosyltransferase (EC 2.5.1.17)
Operon btuB
  Element: TTTTTAGTCAACCTT... at -343 (score 73.2)
  btuB (Sputcn32_3176): Outer membrane vitamin B12 receptor BtuB
